Delta1 homodimer complex (Delta-like protein 1, DLL1, UniProt O00548)

Organism: Homo sapiens

Function:
Acts as a ligand for Notch receptors. Blocks the differentiation of progenitor cells into the B-cell lineage while promoting the emergence of a population of cells with the characteristics of a T-cell/NK-cell precursor.